Lipopolysaccharide Biosynthesis,  Recycling in Escherichia coli 536
Subsystem of iECP_1309, a genome-scale metabolic model of Escherichia coli 536. It holds 9 reactions and 5 genes.

1. UDP-N-acetylglucosamine 4-epimerase, EC 5.1.3.7, 5.1.3.2
   UDP-N-acetyl-D-glucosamine -> UDP-N-acetyl-D-galactosamine  (cytosol)
   Genes: ECP_2076

2. Glucosyltransferase I LPS R1 core synthesis
   R1 glucosyl inner core oligosaccharide lipid A with laurate + UDPglucose -> R1 glucosyl glucosyl inner core oligosaccharide lipid A with laurate + H+ + UDP  (cytosol)
   Genes: ECP_3723

3. Galactosyltransferase I  LPS R1 core synthesis
   R1 glucosyl glucosyl glucosyl inner core oligosaccharide lipid A with laurate + UDPgalactose -> R1 galactosyl glucosyl glucosyl glucosyl inner core oligosaccharide lipid A with laurate + H+ + UDP  (cytosol)
   Genes: ECP_3726

4. Galactosyltransferase II  LPS R1 core synthesis
   R1 galactosyl glucosyl glucosyl glucosyl inner core oligosaccharide lipid A with laurate + UDPgalactose -> Core oligosaccharide lipid A with laurate + H+ + UDP  (cytosol)
   Genes: ECP_3724

5. LPS heptose kinase II  LPS core synthesis
   ATP + Heptosyl phospho heptosyl heptosyl kdo2 lipidA with laurate -> ADP + H+ + R1 inner core oligosaccharide lipid A E coli with laurate  (cytosol)
   Genes: ECP_3725

6. LPS heptose kinase II  LPS core synthesis
   ATP + Heptosyl-phospho-heptosyl-heptosyl-kdo2-lipidA -> ADP + H+ + R1 inner core oligosaccharide lipid A E coli  (cytosol)
   Genes: ECP_3725

7. Glucosyltransferase I LPS R1 core synthesis
   R1 glucosyl inner core oligosaccharide lipid A + UDPglucose -> R1 glucosyl glucosyl inner core oligosaccharide lipid A + H+ + UDP  (cytosol)
   Genes: ECP_3723

8. Galactosyltransferase I  LPS R1 core synthesis
   R1 glucosyl glucosyl glucosyl inner core oligosaccharide lipid A + UDPgalactose -> R1 galactosyl glucosyl glucosyl glucosyl inner core oligosaccharide lipid A + H+ + UDP  (cytosol)
   Genes: ECP_3726

9. Galactosyltransferase II  LPS R1 core synthesis
   R1 galactosyl glucosyl glucosyl glucosyl inner core oligosaccharide lipid A + UDPgalactose -> Core oligosaccharide lipid A + H+ + UDP  (cytosol)
   Genes: ECP_3724